EC 1.1.1.277: 3beta-hydroxy-5beta-steroid dehydrogenase

Other names: 3beta-hydroxysteroid 5beta-oxidoreductase; 3beta-hydroxysteroid 5beta-progesterone oxidoreductase
Class: Oxidoreductases (EC 1.-.-.-) > Acting on the CH-OH group of donors (EC 1.1.-.-) > With NAD(+) or NADP(+) as acceptor (EC 1.1.1.-)
Reaction catalysed:
- 3beta-hydroxy-5beta-pregnane-20-one + NADP(+) = 5beta-pregnan-3,20-dione + NADPH + H(+)
Rhea reactions: 3beta-hydroxy-5beta-pregnane-20-one + NADP(+) = 5beta-pregnan-3,20-dione + NADPH + H(+) (RHEA:22944)
